Actr10 (MGI:MGI:1891654)
Organism: Mus musculus
Type: Gene Ontology causal activity model

Annotated activities:
- Actr10 acts causally upstream of or within microtubule-based movement [direct assay: PMID 10525537]
Other statements:
- Actr10 (part of dynactin complex) [direct assay: PMID 10525537]